Caption: a Conventional pathway by interhalogen bonding. b Alternative pathway by carbon-halogen bond substitution
Paper: Carbon-halogen bond substitution enables high-utilization four-electron iodine redox in noncorrosive dilute electrolytes. Zhiheng Shi, et al. Nat Commun. 2026;17(NA). PMC13039508, F1
Pathway figure: Reaction pathways to I0/I+ redox in four-electron Zn | |I2 batteries
